Pathway figure: Schematic representation of androgen deprivation therapy (ADT) or androgen receptor (AR) antagonist in mediating therapeutic resistance and neuroendocrine (NE) differentiation of prostate cancer (PCa)
Paper: ZBTB46, SPDEF, and ETV6: Novel Potential Biomarkers and Therapeutic Targets in Castration-Resistant Prostate Cancer. AbdulFattah Salah Fararjeh, et al. Int J Mol Sci. 2019 Jun;20(11):2802. PMC6600524, F1
Text mining of the figure suggests these Homo sapiens genes: AR, CCL2, SPDEF, ZBTB46, TGFBI, PTGS1, LIF

Caption: Schematic representation of androgen deprivation therapy (ADT) or androgen receptor (AR) antagonist in mediating therapeutic resistance and neuroendocrine (NE) differentiation of prostate cancer (PCa). Inactivates of the AR–SAM pointed domain-containing ETS transcriptional factor (SPDEF) signaling pathway via AR antagonist or by ADT induce the expression of ZBTB46, TGFBI, and CCL2 (Left). ZBTB46 acts as a transcriptional inducer for LIF, PTGS1, and Snail, which further enhance tumor progression, metastasis, therapeutic resistance, and castration-resistant PCa (CRPC)-NE differentiation of PCa (Right).
